zinc protoporphyrin
organism not stated, Comparative Toxicogenomics Database, MeSH C017803

Zinc protoporphyrin analog results in decreased activity of protein:
- HMOX1 (PMID 18508827)

Zinc protoporphyrin results in decreased activity of protein:
- HMOX1 (PMID 15345140)

Interactions in context:
- [zinc protoporphyrin results in decreased activity of HMOX1 protein] which results in decreased susceptibility to ethyl ferulate (PMID 15345140)
- zinc protoporphyrin inhibits the reaction [cinnamaldehyde inhibits the reaction [TNF protein affects the localization of RELA protein]] (PMID 18304597)
